Cleaved-type-1-transmembrane-domains (cpd26742) in ModelSEED biochemistry

Synonyms: cleaved type-1 transmembrane proteins

MetaCyc Cleaved-type-1-transmembrane-domains

Formed in:
- Type-1-transmemberane-domains <=> Cleaved-type-1-transmembrane-domains (rxn18081, EC 3.4.21.105)
- H2O + Type-1-transmemberane-domains <=> Cleaved-type-1-transmembrane-domains (rxn47253, EC 3.4.21.105)